EC 5.4.3.6: tyrosine 2,3-aminomutase (BRENDA)
Reaction: L-tyrosine = 3-amino-3-(4-hydroxyphenyl)propanoate
Class: Isomerases > Intramolecular transferases > Transferring amino groups
Synonyms: 3,5-dihydro-5-methylidene-4H-imidazol-4-one-dependent aminomutase, 3,5-dihydro-5-methylidine-4H-imidazol-4-one-dependent tyrosine aminomutase, Aminomutase, tyrosine 2,3-, CmdF, MfTAM, MIO-dependent aminomutase, MIO-dependent tyrosine aminomutase, More, MxTAM, OsTAM, SgcC4, TAM, Tam1, Tyrosine alpha,beta-amino mutase, Tyrosine alpha,beta-mutase, tyrosine aminomutase
KEGG pathways: Biosynthesis of secondary metabolites; Phenylpropanoid biosynthesis; Tyrosine metabolism
MetaCyc pathways: coumarins biosynthesis (engineered); naringenin biosynthesis (engineered)

Kurylo-Borowska, Z.; Abramsky, T. Biosynthesis of beta-tyrosine (1972), Biochim. Biophys. Acta, 264, 1-10.
Organisms: Brevibacillus brevis
Natural substrates and products: L-Tyr -> ? (formation of beta-Tyr which is the N-terminal amino acid of the antibiotic edeine)
Substrates and products: L-Tyr -> 3-Amino-3-(4-hydroxyphenyl)propanoate (product: i.e. beta-Tyr)
Cofactors: ATP (required)
Inhibitors (-): 2-oxoglutarate; NaBH4; p-hydroxycinnamate; p-hydroxyphenylpyruvate; phenylhydrazine; phenylpyruvate; pyruvate; Semicarbazide
Specific activity: 0.00188 µmol/min/mg
Molecular weight: 75000 Da (gel filtration)
pH optimum: 8.5
pH range: 8-9 (about 10% of maximal activity at pH 8 and 9)
Temperature optimum: 37 °C
Temperature range: 32-39 °C (active in this range)
Thermal stability: 22 °C (75% loss of activity after 24 h at room temperature); 60 °C (5 min, complete inactivation)
Stability: stable to freezing and thawing
Storage: -20°C, stable for at least 3 months

Parry, R.J.; Kurylo-Borowska, Z. Biosynthesis of amino acids. Investigation of the mechanism of beta-tyrosine formation (1980), J. Am. Chem. Soc., 102, 836-837.
Organisms: Brevibacillus brevis
Reaction and mechanism: L-tyrosine = 3-amino-3-(4-hydroxyphenyl)propanoate mechanism

Christenson, S.D.; Wu, W.; Spies, M.A.; Shen, B.; Toney, M.D. Kinetic analysis of the 4-methylideneimidazole-5-one-containing tyrosine aminomutase in enediyne antitumor antibiotic C-1027 biosynthesis (2003), Biochemistry, 42, 12708-12718.
Organisms: Streptomyces globisporus
Natural substrates and products: L-tyrosine -> 3-amino-3-(4-hydroxyphenyl)propanoate (involved in the biosynthesis of the enediyne antitumor antibiotic C-1027)
Substrates and products: (3S)-amino-3-(4-hydroxyphenyl)propanoate <=> (3R)-amino-3-(4-hydroxyphenyl)propanoate (beta-tyrosine racemase activity); L-3,4-dihydroxyphenylalanine -> 3-amino-3-(3,4-dihydroxyphenyl)propanoate; L-3-chlorotyrosine -> 3-amino-3-(3-chloro-4-hydroxyphenyl)propanoate; L-tyrosine <=> 3-amino-3-(4-hydroxyphenyl)propanoate; L-tyrosine -> (4-hydroxyphenyl)prop-2-enoate + NH3 (ammonia lyase activity of tyrosine aminomutase)
Inhibitors (-): Cd2+ (weak inhibition); Cu2+ (strong inhibition); Zn2+ (weak inhibition)
KM: 0.0023 mM for L-tyrosine (lyase activity); 0.028 mM for L-tyrosine; 1.54 mM for L-3,4-dihydroxyphenylalanine; 6.1 mM for L-3-chlorotyrosine
kcat: 0.0012 s-1 for L-tyrosine (lyase activity); 0.0048 s-1 for L-3-chlorotyrosine; 0.0067 s-1 for L-3,4-dihydroxyphenylalanine; 0.01 s-1 for L-tyrosine
Variants: S153A (1.5% of wild-type activity); S153C (5% of wild-type activity)
Subunits: x * 58100, SDS-PAGE
Molecular weight: 58100 Da (x * 58100, SDS-PAGE)
pH optimum: 8.8
pH range: 6.5-10.5 (approx. 50% of maximal activity at pH 7.5 and pH 10.0, respectively)
Cloning: expression in Escherichia coli
Purification: recombinant tyrosine aminomutase
Names used: SgcC4

Christianson, C.V.; Montavon, T.J.; Van Lanen, S.G.; Shen, B.; Bruner, S.D. The structure of L-tyrosine 2,3-aminomutase from the C-1027 enediyne antitumor antibiotic biosynthetic pathway (2007), Biochemistry, 46, 7205-7214.
Organisms: Streptomyces globisporus
Cofactors: methylideneimidazole-5-one (Mio cofactor, formed by the self-condensation of Ala152, Ser153, and Gly154)
Subunits: tetramer (crystallization data)
Crystal structure: refined to 2.5 A resolution. Enzyme has a closed active site well suited to retain ammonia and minimize the formation of lyase elimination products
Cloning: expression in Escherichia coli with His-tag

Montavon, T.J.; Christianson, C.V.; Festin, G.M.; Shen, B.; Bruner, S.D. Design and characterization of mechanism-based inhibitors for the tyrosine aminomutase SgTAM (2008), Bioorg. Med. Chem. Lett., 18, 3099-3102.
Organisms: Streptomyces globisporus
Substrates and products: L-tyrosine -> 3-amino-3-(4-hydroxyphenyl)propanoate
Inhibitors (-): (2S,3R)-3-(4-fluorophenyl)oxirane-2-carboxylate; (2S,3R)-3-(4-methoxyphenyl)oxirane-2-carboxylate; (2S,3R)-3-phenyloxirane-2-carboxylate; (3R)-3-ammonio-2,2-difluoro-3-(4-hydroxyphenyl)propanoate; (3R)-3-ammonio-2,2-difluoro-3-(4-methoxyphenyl)propanoate; (3R)-3-ammonio-2,2-difluoro-3-phenylpropanoate
IC50: 3 mM for (2S,3R)-3-(4-methoxyphenyl)oxirane-2-carboxylate; 4.8 mM for (3R)-3-ammonio-2,2-difluoro-3-(4-hydroxyphenyl)propanoate; 5.3 mM for (3R)-3-ammonio-2,2-difluoro-3-(4-methoxyphenyl)propanoate; 5.8 mM for (2S,3R)-3-phenyloxirane-2-carboxylate; 7.3 mM for (3R)-3-ammonio-2,2-difluoro-3-phenylpropanoate; 11.6 mM for (2S,3R)-3-(4-fluorophenyl)oxirane-2-carboxylate
Names used: TAM; tyrosine aminomutase

Krug, D.; Mueller, R. Discovery of additional members of the tyrosine aminomutase enzyme family and the mutational analysis of CmdF (2009), ChemBioChem, 10, 741-750.
Organisms: Chondromyces crocatus, Myxococcus fulvus Mx f65, Myxococcus sp. Mx-B0
Protein: cmdF (Q0VZ68) [Chondromyces crocatus]; tam (B8ZV93) [Myxococcus fulvus Mx f65]; tam (B8ZV94) [Myxococcus sp. Mx-B0]
Natural substrates and products: L-tyrosine -> (R)-beta-tyrosine [Chondromyces crocatus, Myxococcus fulvus Mx f65, Myxococcus sp. Mx-B0]
Substrates and products: L-tyrosine -> 4-hydroxycinnamic acid + NH3 [Chondromyces crocatus]
KM: 0.178 mM for L-tyrosine (mutant CmdF_MIYMLV) [Chondromyces crocatus]; 0.377 mM for L-tyrosine (wild-type enzme) [Chondromyces crocatus]
kcat: 0.0004 s-1 for L-tyrosine (mutant CmdF_MIYMLV, product (R)-beta-tyrosine) [Chondromyces crocatus]; 0.0005 s-1 for L-tyrosine (wild-type enzme, product para-hydroxycinnamic acid) [Chondromyces crocatus]; 0.0013 s-1 for L-tyrosine (mutant CmdF_MIYMLV, product para-hydroxycinnamic acid) [Chondromyces crocatus]; 0.0072 s-1 for L-tyrosine (wild-type enzme, product (R)-beta-tyrosine) [Chondromyces crocatus]
Function: metabolism ((R)-beta-tyrosine is incorporated into the chondramides produced by Chondromyces crocatus) [Chondromyces crocatus]
Variants: C396S (single amino acid alteration) [Chondromyces crocatus]; CmdF_DEL (position 275-288 deleted) [Chondromyces crocatus]; CmdF_MIAQVTSA (position 399-406: EGGQYLAT substituted) [Chondromyces crocatus]; CmdF_MIYMLV (position 62-67: LVPVMI substituted) [Chondromyces crocatus]; CmdF_SAGREDH (position 427-433: NGSNQDV, substituted) [Chondromyces crocatus]; CmdF_SANQEDH (position 427-433: NGSNQDV, substituted) [Chondromyces crocatus]; CmdF_TFLSA (position 81-85: RSHAA, substituted) [Chondromyces crocatus]; CmdF_YHLAT (position 81-85: RSHAA, substituted) [Chondromyces crocatus]; F59Y (single amino acid alteration) [Chondromyces crocatus]; G184R (single amino acid alteration) [Chondromyces crocatus]; K242R (single amino acid alteration) [Chondromyces crocatus]; P377R (single amino acid alteration) [Chondromyces crocatus]
pH optimum: 8.8 (activity assay) [Chondromyces crocatus, Myxococcus fulvus Mx f65, Myxococcus sp. Mx-B0]
Temperature optimum: 30 °C (activity assay) [Chondromyces crocatus, Myxococcus fulvus Mx f65, Myxococcus sp. Mx-B0]
Cloning: into a pGEX-derived plasmid for expression in Escherichia coli BL21DE3 cells [Chondromyces crocatus]; into the pCR2.1Topo and pJET1/blunt vector and subsequently into pGEX-6P-1 for expression in Escherichia coli BL21DE3 cells [Myxococcus fulvus Mx f65]; into the pJET1/blunt vector and subsequently into pGEX-6P-1 for expression in Escherichia coli BL21DE3 cells [Myxococcus sp. Mx-B0]
Purification: purification is carried out by affinity chromatography with GST-Sepharose, the GST-tag is cleaved by using the PreScission protease [Chondromyces crocatus, Myxococcus fulvus Mx f65, Myxococcus sp. Mx-B0]
Names used: CmdF [Chondromyces crocatus]; MfTAM [Myxococcus fulvus Mx f65]; MxTAM [Myxococcus sp. Mx-B0]; TAM [Chondromyces crocatus]; tyrosine aminomutase [Chondromyces crocatus, Myxococcus fulvus Mx f65, Myxococcus sp. Mx-B0]

Cooke, H.A.; Bruner, S.D. Probing the active site of MIO-dependent aminomutases, key catalysts in the biosynthesis of beta-amino acids incorporated in secondary metabolites (2010), Biopolymers, 93, 802-810.
Organisms: Streptomyces globisporus
Substrates and products: L-tyrosine <=> (S)-beta-tyrosine
Variants: E71A (the mutant has a significant decrease in activity); H93F (the mutant has no activity with L-phenylalanine and L-tyrosine); Y415F/H93 (the mutant has no activity with L-phenylalanine); Y63F (completely inactive)
Crystal structure: mutant enzyme E71A using 100 mM trimethylamine N-oxide, 4.6 M sodium formate, at 4°C, and mutant enzyme Y63F using 95 mM trimethylamine N-oxide, 4.6 M sodium formate with 2 mM L-tyrosine, at 20°C
Cloning: expressed in Escherichia coli BL21(DE3) cells
Purification: Ni-NTA resin column chromatography, HiTrap Q column chromatography, and Superdex 200 gel filtration
Names used: TAM; tyrosine aminomutase

Wu, B.; Szymanski, W.; Wijma, H.J.; Crismaru, C.G.; de Wildeman, S.; Poelarends, G.J.; Feringa, B.L.; Janssen, D.B. Engineering of an enantioselective tyrosine aminomutase by mutation of a single active site residue in phenylalanine aminomutase (2010), Chem. Commun. (Camb. ), 46, 8157-8159.
Organisms: Chondromyces crocatus, Cupriavidus crocatus, Streptomyces globisporus
Substrates and products: L-tyrosine <=> (R)-beta-tyrosine (product: preferred product) [Chondromyces crocatus, Cupriavidus crocatus]; L-tyrosine <=> (S)-beta-tyrosine (product: preferred product) [Streptomyces globisporus]; L-phenylalanine is no substrate [Streptomyces globisporus, Chondromyces crocatus, Cupriavidus crocatus]
KM: 0.028 mM for L-tyrosine (pH and temperature not specified in the publication) [Streptomyces globisporus]; 0.377 mM for L-tyrosine (pH and temperature not specified in the publication) [Chondromyces crocatus, Cupriavidus crocatus]
kcat: 7000 s-1 for L-tyrosine (pH and temperature not specified in the publication) [Chondromyces crocatus, Cupriavidus crocatus]; 10000 s-1 for L-tyrosine (pH and temperature not specified in the publication) [Streptomyces globisporus]
kcat/KM: 1900 mM-1 s-1 for L-tyrosine (pH and temperature not specified in the publication) [Chondromyces crocatus, Cupriavidus crocatus]; 36000 mM-1 s-1 for L-tyrosine (pH and temperature not specified in the publication) [Streptomyces globisporus]
Variants: C107F (inactive) [Streptomyces globisporus, Chondromyces crocatus, Cupriavidus crocatus]; H93F (the mutation abolishes all enzymatic activity) [Streptomyces globisporus, Chondromyces crocatus, Cupriavidus crocatus]
Names used: TAM [Streptomyces globisporus, Chondromyces crocatus, Cupriavidus crocatus]; tyrosine aminomutase [Streptomyces globisporus, Chondromyces crocatus, Cupriavidus crocatus]

Wanninayake, U.; Walker, K.D. A bacterial tyrosine aminomutase proceeds through retention or inversion of stereochemistry to catalyze its isomerization reaction (2013), J. Am. Chem. Soc., 135, 11193-11204.
Organisms: Chondromyces crocatus
Protein: gene cctam
Reaction and mechanism: L-tyrosine = 3-amino-3-(4-hydroxyphenyl)propanoate (pH-dependent stereochemic mechanism, detailed overview. The enzyme uses a retention-of-configuration mechanism at the amino migration terminus)
Substrates and products: L-tyrosine <=> 3-amino-3-(4-hydroxyphenyl)propanoate (the enzyme isomerizes (S)-alpha-tyrosine to (R)-beta-tyrosine and is stereoselective for (R)-beta-tyrosine (85%), but also forms the (S)-beta-tyrosine enantiomer (15%) through inversion of configuration at both migration termini); [3-deutero]-(2S,3R)-alpha-tyrosine -> [3-deutero]-(2S,3S)-4'-O,2-N-di((S)-2-methylbutanoic acid)-alpha-tyrosine methyl ester + [3-deutero]-(2S,3R)-4'-O,2-N-di((S)-2-methylbutanoic acid)-alpha-tyrosine methyl ester; [3-deutero]-(2S,3S)-alpha-tyrosine -> [3-deutero]-(2S,3S)-4'-O,2-N-di((S)-2-methylbutanoic acid)-alpha-tyrosine methyl ester + ([3-deutero]-(2S,3R)-4'-O,2-N-di((S)-2-methylbutanoic acid)-alpha-tyrosine methyl ester
Function: cryptic stereochemistry of the enzyme mechanism, structure-function relationship, detailed overview
pH optimum: 8.5 (assay at)
Temperature optimum: 31 °C (assay at)
Cloning: gene cctam, overexpression of His-tagged enzyme in Escherichia coli strain BL21(DE3)
Purification: recombinant His-tagged enzyme from Escherichia coli strain BL21(DE3) by nickel affinity chromatography and ultrafiltration
Names used: TAM; tyrosine aminomutase

Walter, T.; Wijewardena, D.; Walker, K. Mutation of aryl binding pocket residues results in an unexpected activity switch in an Oryza sativa tyrosine aminomutase (2016), Biochemistry, 55, 3497-3503 .
Organisms: Oryza sativa
Reaction and mechanism: L-tyrosine = 3-amino-3-(4-hydroxyphenyl)propanoate (MIO (3,5-dihydro-5-methylidene-4H-imidazol-4-one)-dependent aminomutases begin their reactions by adding the amino group of the substrate to the methylidene carbon of the MIO prosthesis. The enzyme removes the NH2/H pair from the substrate, yielding an NH2-MIO adduct, a tightly bound acrylate intermediate, and protonated catalytic Tyr)
Natural substrates and products: L-tyrosine -> 3-amino-3-(4-hydroxyphenyl)propanoate (Oryza sativa enzyme OsTAM makes 75% beta-tyrosine and 25% 4-coumarate from alpha-tyrosine)
Substrates and products: L-phenylalanine -> L-beta-phenylalanine (3% relative to the activity with L-tyrosine of wild-type enzyme); L-tyrosine -> 3-amino-3-(4-hydroxyphenyl)propanoate (wild-type OsTAM from Oryza sativa preferentially isomerizes (2S)-alpha-tyrosine to (3R)-beta-tyrosine with an enantioselectivity (94% ee)); substrate specificity of recombinant wild-type and mutant enzymes, overview
Cofactors: 3,5-dihydro-5-methylidene-4H-imidazol-4-one (i.e. MIO, dependent on. The MIO group is formed by condensation and cyclization of backbone residues of an (A, T, or S)-Ser-Gly triad in the active site. The MIO N-alkylates the NH2 of the alpha-amino acid substrates and promotes the removal of an intermediary NH2-MIO adduct. Concomitant removal of a beta-proton from the substrate (NH2-MIO adduct) by a catalytic tyrosine yields an acrylate intermediate)
KM: 0.49 mM for L-phenylalanine (alpha-phenylalanine, pH 8.0, 29°C, recombinant mutant Y125C/N446K); 0.51 mM for L-tyrosine (alpha-tyrosine, pH 8.0, 29°C, recombinant mutant Y125C); 0.54 mM for L-tyrosine (alpha-tyrosine, pH 8.0, 29°C, recombinant wild-type enzyme); 0.64 mM for L-tyrosine (alpha-tyrosine, pH 8.0, 29°C, recombinant mutant N446K); 0.72 mM for L-phenylalanine (alpha-phenylalanine, pH 8.0, 29°C, recombinant mutant N446K); 1 mM for L-phenylalanine (alpha-phenylalanine, pH 8.0, 29°C, recombinant mutant Y125C); 9 mM for L-phenylalanine (alpha-phenylalanine, pH 8.0, 29°C, recombinant wild-type enzyme)
kcat: 0.0000021 s-1 for L-tyrosine (alpha-tyrosine, pH 8.0, 29°C, recombinant mutant N446K); 0.000035 s-1 for L-phenylalanine (alpha-phenylalanine, pH 8.0, 29°C, recombinant mutant Y125C); 0.000052 s-1 for L-phenylalanine (alpha-phenylalanine, pH 8.0, 29°C, recombinant mutant Y125C/N446K); 0.000053 s-1 for L-tyrosine (alpha-tyrosine, pH 8.0, 29°C, recombinant mutant Y125C); 0.00008 s-1 for L-phenylalanine (alpha-phenylalanine, pH 8.0, 29°C, recombinant mutant N446K); 0.00016 s-1 for L-phenylalanine (alpha-phenylalanine, pH 8.0, 29°C, recombinant wild-type enzyme); 0.005 s-1 for L-tyrosine (alpha-tyrosine, pH 8.0, 29°C, recombinant wild-type enzyme)
kcat/KM: 0.000018 mM-1 s-1 for L-phenylalanine (alpha-phenylalanine, pH 8.0, 29°C, recombinant wild-type enzyme); 0.00003 mM-1 s-1 for L-tyrosine (alpha-tyrosine, pH 8.0, 29°C, recombinant mutant N446K); 0.000035 mM-1 s-1 for L-phenylalanine (alpha-phenylalanine, pH 8.0, 29°C, recombinant mutant Y125C); 0.0001 mM-1 s-1 for L-tyrosine (alpha-tyrosine, pH 8.0, 29°C, recombinant mutant Y125C); 0.00011 mM-1 s-1 for L-phenylalanine (alpha-phenylalanine, pH 8.0, 29°C, recombinant mutant N446K); 0.00011 mM-1 s-1 for L-phenylalanine (alpha-phenylalanine, pH 8.0, 29°C, recombinant mutant Y125C/N446K); 0.0093 mM-1 s-1 for L-tyrosine (alpha-tyrosine, pH 8.0, 29°C, recombinant wild-type enzyme)
Function: residues Y125 and N446 not only play a central role in substrate selectivity but, in part, also set the intrinsic reactivity of OsTAM
Variants: N446K (site-directed mutagenesis, the mutant shows increased activity with phenylalanine and halogenated phenylalanine substrates compared to the wild-type enzyme, the mutant activity is reduced at converting alpha-tyrosine to its beta-isomer and 4-coumarate (ratio 22:78) compared to the wild-type, the mutant binds alpha-phenylalanine about 9fold better than wild-type OsTAM, total turnover rate of the mutant for converting alpha-phenylalanine to both beta-phenylalanine and cinnamate is about 4fold greater than the wild-type OsTAM rate for making beta-phenylalanine and cinnamate. Mutation of Asn446 of OsTAM to a Lys residue creates an active site bearing the characteristic triad sequence ([aromatic amino acid]-Leu-Lys) conserved in all PALs and thus explains in part why N446K-OsTAM has increased PAL activity compared to wild-type OsTAM); Y125C (site-directed mutagenesis, the mutant shows altered activity with phenylalanine and halogenated phenylalanine substrates compared to the wild-type enzyme, mutant activity is reduced at converting alpha-tyrosine to its beta-isomer and 4-coumarate (ratio 2:98) compared to the wild-type, the mutant binds alpha-phenylalanine about 9fold better than wild-type OsTAM, total turnover rate of the mutant for converting alpha-phenylalanine to both beta-phenylalanine and cinnamate is about 4fold greater than the wild-type OsTAM rate for making beta-phenylalanine and cinnamate); Y125C/N446K (site-directed mutagenesis, inactive mutant with L-tyrosine, the mutant binds alpha-phenylalanine about 9fold better than wild-type OsTAM, the mutant converts alpha-phenylalanine to both beta-phenylalanine and cinnamate)
pH optimum: 8 (assay at)
Temperature optimum: 29 °C (assay at)
Cloning: sequence comparisons, recombinant expression of His-tagged wild-type and mutant enzymes
Purification: recombinant His-tagged wild-type and mutant enzymes by nickel affinity chromatography
Names used: 3,5-dihydro-5-methylidine-4H-imidazol-4-one-dependent tyrosine aminomutase; MIO-dependent tyrosine aminomutase; OsTAM; TAM; tyrosine aminomutase

Attanayake, G.; Walter, T.; Walker, K.D. Understanding which residues of the active site and loop structure of a tyrosine aminomutase define its mutase and lyase activities (2018), Biochemistry, 57, 3503-3514 .
Organisms: Oryza sativa
Reaction and mechanism: L-tyrosine = 3-amino-3-(4-hydroxyphenyl)propanoate (the 3,5-dihydro-5-methylidene-4H-imidazol-4-one (MIO) group in the enzyme's active site N-alkylates the NH2 of the alpha-amino acid substrates and promotes the removal of an intermediary NH2-MIO adduct. Concomitant removal of a beta-proton from the substrate (NH2-MIO adduct) by a catalytic tyrosine yields an acrylate intermediate. The aminomutase reaction continues by vicinal reprotonation and reamination at the alpha- and beta-carbons, respectively, of the acrylate to produce the beta-amino acid. Mechanism of MIO-dependent aminomutase, overview)
Natural substrates and products: L-tyrosine -> 3-amino-3-(4-hydroxyphenyl)propanoate
Substrates and products: 4-bromo-L-phenylalanine -> 4-bromo-L-beta-phenylalanine; 4-chloro-L-phenylalanine -> 4-chloro-L-beta-phenylalanine; 4-fluoro-L-phenylalanine -> 4-fluoro-L-beta-phenylalanine; L-phenylalanine -> L-beta-phenylalanine (3% relative to the activity with L-tyrosine of wild-type enzyme); L-tyrosine -> 3-amino-3-(4-hydroxyphenyl)propanoate (wild-type OsTAM from Oryza sativa preferentially isomerizes (2S)-alpha-tyrosine to (3R)-beta-tyrosine with an enantioselectivity (94% ee)); the 3,5-dihydro-5-methylidene-4H-imidazol-4-one (MIO) group in the enzyme's active site N-alkylates the NH2 of the alpha-amino acid substrates and promotes the removal of an intermediary NH2-MIO adduct. Concomitant removal of a beta-proton from the substrate (NH2-MIO adduct) by a catalytic tyrosine yields an acrylate intermediate. The aminomutase reaction continues by vicinal reprotonation and reamination at the alpha- and beta-carbons, respectively, of the acrylate to produce the beta-amino acid. Autocatalysis of the 3,5-dihydro-5-methylidene-4H-imidazol-4-one (MIO) cofactor through cyclization of (A/T/S)-Ser-Gly residues within the active site
Cofactors: 3,5-dihydro-5-methylidene-4H-imidazol-4-one (i.e. MIO, dependent on. The MIO group is formed by condensation and cyclization of backbone residues of an (A, T, or S)-Ser-Gly triad in the active site. The MIO N-alkylates the NH2 of the alpha-amino acid substrates and promotes the removal of an intermediary NH2-MIO adduct. Concomitant removal of a beta-proton from the substrate (NH2-MIO adduct) by a catalytic tyrosine yields an acrylate intermediate. Autocatalysis of the 3,5-dihydro-5-methylidene-4H-imidazol-4-one (MIO) cofactor through cyclization of (A/T/S)-Ser-Gly residues within the active site, overview)
Function: evolution (MIO-dependent aminomutases belong to a class I lyase-like family, in which the MIO group is formed by condensation and cyclization of backbone residues of an (A, T, or S)-Ser-Gly triad in the active site. The active sites of rice tyrosine aminomutase and Taxus canadensis phenylalanine aminomutase share a high degree of sequence identity, which may in part explain why OsTAM also converts phenylalanine to beta-phenylalanine); homology modeling of wild-type enzyme OsTAM and OsTAM mutant enzymes using the phenylalanine aminomutase structure from Taxus canadensis with PDB ID 3NZ4 as template. The active site of enzyme TAM has a flexible inner loop region; physiological function (MIO (3,5-dihydro-5-methylidene-4H-imidazol-4-one)-dependent aminomutases (AMs) are involved in the the biosynthetic pathways of biologically active, medicinal compounds in plants and microorganisms)
Variants: H109S (site-directed mutagenesis, a single loop mutant); K113N/E114Q/F115L (site-directed mutagenesis, substrate specificity compared to wild-type); M92E/N93D/T95A/T97I (site-directed mutagenesis, substrate specificity compared to wild-type); homology modeling of wild-type enzyme OsTAM and OsTAM mutant enzymes using the phenylalanine aminomutase (PAM) structure from Taxus canadensis with PDB ID 3NZ4 as template. Exchanging the active residues of OsTAM, Y125C and N446K for those in a phenylalanine aminomutase Taxus canadensis PAM alters its substrate specificity from tyrosine to phenylalanine; N446K (site-directed mutagenesis, the mutant shows increased activity with phenylalanine and halogenated phenylalanine substrates compared to the wild-type enzyme); N446K/H109S (site-directed mutagenesis, a joint active site/loop mutant); N93D/T95A/T97I/G106A/A107C/A108S/H109S (site-directed mutagenesis, substrate specificity compared to wild-type); T95A/T97I/F115L (site-directed mutagenesis, almost inactive mutant); T95A/T97I/H109S (site-directed mutagenesis, substrate specificity compared to wild-type); T95A/T97I/H109S/F115L (site-directed mutagenesis, almost inactive mutant); Y125C (site-directed mutagenesis, the mutant shows altered activity with phenylalanine and halogenated phenylalanine substrates compared to the wild-type enzyme); Y125C/N446K (site-directed mutagenesis, the mutant shows altered activity with phenylalanine and halogenated phenylalanine substrates compared to the wild-type enzyme); Y125C/N446K/T95A/T97I/F115L (site-directed mutagenesis, almost inactive mutant); Y125C/N446K/T95A/T97I/H109S (site-directed mutagenesis, substrate specificity compared to wild-type); Y125C/N446K/T95A/T97I/H109S/F115L (site-directed mutagenesis, almost inactive mutant)
Cloning: recombinant expression of wild-type and mutant enzymes
Names used: 3,5-dihydro-5-methylidene-4H-imidazol-4-one-dependent aminomutase; MIO-dependent aminomutase; cf. EC 5.4.3.10; OsTAM; TAM

Yan, J.; Aboshi, T.; Teraishi, M.; Strickler, S.R.; Spindel, J.E.; Tung, C.W.; Takata, R.; Matsumoto, F.; Maesaka, Y.; McCouch, S.R.; Okumoto, Y.; Mori, N.; Jander, G. The tyrosine aminomutase TAM1 is required for beta-tyrosine biosynthesis in rice (2015), Plant Cell, 27, 1265-1278 .
Organisms: Oryza sativa Japonica Group
Protein: cv. Nipponbare
Natural substrates and products: L-tyrosine -> 3-amino-3-(4-hydroxyphenyl)propanoate
Inhibitors (-): hemipteran and lepidopteran herbivores show no negative effects at physiologically relevant beta-tyrosine concentrations
Function: malfunction (rice cultivars that do not produce beta-tyrosine have a chromosome 12 deletion that encompasses TAM1); hemipteran and lepidopteran herbivores show no negative effects at physiologically relevant beta-tyrosine concentrations; physiological function (tyrosine aminomutase TAM1 is required for beta-tyrosine biosynthesis in Oryza sativa, the tyrosine aminomutase converts the common protein amino acid tyrosine (alpha-tyrosine) into beta-tyrosine. beta-Tyrosine is most prevalent in temperate japonica cultivars. beta-Tyrosine is exuded into hydroponic medium at higher concentrations and may contribute to the allelopathic potential of rice. Pseudomonas syringae growth is inhibited by beta-tyrosine, and seedlings of dicot species are much more sensitive to exogenous beta-tyrosine than rice and other tested monocots)
Expression: hemipteran and lepidopteran herbivores show no negative effects at physiologically relevant beta-tyrosine concentrations; up-regulated (beta-tyrosine accumulation is induced by the plant defense signaling molecule jasmonic acid, jasmonic acid treatment of the seedlings increases beta-tyrosine content in the leaves, roots, and imbibed seed material.)
Source tissue: leaf; (R)-beta-tyrosine occurs in the seeds, leaves, roots, and root exudates of the Nipponbare cultivar. Dry rice seeds from plants that have not been elicited with jasmonic acid also contain significant amounts of beta-tyrosine. When rice seedlings are grown hydroponically, beta-tyrosine is secreted into the medium; root; seed; seedling
Variants: a point mutation in TAM1 eliminates beta-tyrosine production in cultivar Nipponbare, TILLING enzyme knockout mutant
Cloning: gene TAM1, gene mapping to chromosome 12, transient expression in Nicotiana benthamiana
Names used: Tam1; tyrosine aminomutase

Sakamoto, S.; Yoshikawa, T.; Teraishi, M.; Yoshinaga, N.; Ochiai, K.; Kobayashi, M.; Schmelz, E.A.; Okumoto, Y.; Mori, N. A nonproteinogenic amino acid, beta-tyrosine, accumulates in young rice leaves via long-distance phloem transport from mature leaves (2022), Biosci. Biotechnol. Biochem., 86, 427-434.
Organisms: Oryza sativa Japonica Group
Protein: cultivar Nipponbare
Natural substrates and products: L-tyrosine <=> 3-amino-3-(4-hydroxyphenyl)propanoate
Expression: up-regulated (there is significantly higher enzyme activity in mature leaves than the youngest leaf)
Source tissue: leaf; seedling
Names used: Tam1; tyrosine aminomutase